Caption: Kyoto Encyclopedia of Genes and Genomes (KEGG) pathway enrichment analysis of MAGE A9 in patients with esophageal squamous cell carcinoma (ESCC). The result showed that A9 was enriched in cytokine-cytokine receptor interaction. The more large volume of the cycle represents the lower P value.
Paper: Analysis of the function of MAGE-A in esophageal carcinoma by bioinformatics. Xiaohua Chen, et al. Medicine (Baltimore). 2019 May;98(21):e15774. PMC6571408, F8
Pathway figure: Kyoto Encyclopedia of Genes and Genomes (KEGG) pathway enrichment analysis of MAGE A9 in patients with esophageal squamous cell carcinoma (ESCC)
